KLHL20
Type: protein
Organism: Homo sapiens
Identifier: Q9Y2M5
Protein name: Kelch-like protein 20

Targets:
KLHL20 up-regulates the activity of Cullin 1-RBX1-Skp1 (complex) by binding. PMID 20389280
KLHL20 up-regulates the activity of Cullin 3-RBX1-Skp1 (complex) by binding. PMID 26687681
KLHL20 destabilizes BECN1 by binding. PMID 26687681
KLHL20 destabilizes DAPK1 by binding. PMID 20389280
KLHL20 destabilizes PIK3C3 by binding. PMID 26687681
KLHL20 destabilizes ULK1 by binding. PMID 26687681